Organism: Bacillus cereus (strain 03BB102)

Member: Coproheme decarboxylase, gene chdC (BCA_5540), UniProt C1EQ58, EC 1.3.98.5
  Fe-coproporphyrin III + 2 H2O2 + 2 H(+) => heme b + 2 CO2 + 4 H2O [RHEA:56516]
  Fe-coproporphyrin III + H2O2 + H(+) => harderoheme III + CO2 + 2 H2O [RHEA:57940]
  harderoheme III + H2O2 + H(+) => heme b + CO2 + 2 H2O [RHEA:57944]
  Cofactors: Fe-coproporphyrin III
  Evidence for the pathway: by sequence model

Pathway: protoheme biosynthesis (porphyrin-containing compound metabolism) in Bacillus cereus (strain 03BB102).
